MNXR200102: phospholipase A2

Reaction: (8Z,11Z,14Z)-eicosatrienoate + a glycerolipid = an (8Z,11Z,14Z)-icosatrienoyl-containing glycerolipid + H2O
Not balanced or not checked.
Compounds:
- (8Z,11Z,14Z)-eicosatrienoate (MNXM1370278; chebi:71589), C20H33O2, charge -1, SMILES CCCCC/C=C\C/C=C\C/C=C\CCCCCCC(=O)[O-]
- a glycerolipid (MNXM55310; metacycM:Glycerolipids), H4*, charge 0, SMILES [H][*]([H])([H])[H]
- an (8Z,11Z,14Z)-icosatrienoyl-containing glycerolipid (MNXM146020; chebi:90076), C20H33O*, charge 0, SMILES [*]C(=O)CCCCCC/C=C\C/C=C\C/C=C\CCCCC
- H2O (WATER; mnx:WATER), H2O, charge 0, SMILES [H]O[H]
EC numbers: 3.1.1.4 (phospholipase A2)

The same reaction in each source database:
- MetaCyc RXN-23521: a [glycerolipid]-di-homo-gamma-linolenate + H2O => di-homo-gamma-linolenate + a glycerolipid + H+
